Signalling family: Signaling by Neuregulin
Organism: Homo sapiens
Source: CellPhoneDB v5

Ligand -> receptor pairs (+ joins subunits):
- NRG2 -> ERBB3 (ligand-receptor)
- NRG2 -> ERBB4 (ligand-receptor)
- NRG3 -> ERBB4 (ligand-receptor)
- NRG1 -> ERBB3 (ligand-receptor)
- NRG1 -> ERBB4 (ligand-receptor)
- NRG1 -> ITGB4+ITGA6 (ligand-receptor)
- NRG4 -> ERBB4 (ligand-receptor)

Ligand-side genes: NRG1 (Pro-neuregulin-1, membrane-bound isoform); NRG2 (Pro-neuregulin-2, membrane-bound isoform); NRG3 (Pro-neuregulin-3, membrane-bound isoform); NRG4 (Pro-neuregulin-4, membrane-bound isoform)
Receptor genes: ERBB3 (Receptor tyrosine-protein kinase erbB-3); ERBB4 (Receptor tyrosine-protein kinase erbB-4); ITGA6 (Integrin alpha-6); ITGB4 (Integrin beta-4)